Study of Antidepressant-Like Effects of Albiflorin and Paeoniflorin Through Metabolomics From the Perspective of Cancer-Related Depression
Study of Antidepressant-Like Effects of Albiflorin and Paeoniflorin Through Metabolomics From the Perspective of Cancer-Related Depression. Danping Zhao, et al. Front Neurol. 2022;13:828612. PMC9304767, F11

Overall metabolic pathway map of model rats. Red characters are metabolites for screening, blue are pharmacodynamic index; Solid line is one-step reaction, dotted line is multi-step reaction.
